NURF (NURF (NUcleosome Remodeling Factor))
Signalling relations curated in SPIKE. Organism: Homo sapiens.
PMID:18974875

- Complex with members: BPTF, SMARCA1, RBBP4, RBBP7